Pathway figure: mTORC1 and mTORC2 in cancer and the tumor microenvironment
Paper: mTORC1 and mTORC2 in cancer and the tumor microenvironment. Laura C. Kim, et al. Oncogene. 2017 Apr 20;36(16):2191-2201. PMC5393956, F2
Possible Homo sapiens genes, matched automatically to the figure's text: PTEN, PDK1, TSC1, TSC2, RHEB
Possible Mus musculus genes, matched automatically to the figure's text: ras, Pten, Pdk1, Tsc1, Tsc2, Rheb

Caption: mTOR signaling is activated by a variety of environmental cues including growth factors, high cellular energy, and amino acids. Growth factors activate both mTORC1 and mTORC2, through binding of receptor tyrosine kinases (RTKs) or G-protein coupled receptors (GPCRs) and activation of PI3K or Ras-MAPK signaling cascades. PI3K phosphorylates PIP2 to increase the amount of PIP3 in the membrane, allowing co-localization of AKT, PDK1 and mTORC2. PDK1 phosphorylates AKT at T308, while mTORC2 phosphorylates AKT at S473 for complete activation. AKT in turn activates mTORC1 by inhibiting TSC2, a GAP for RHEB, an activator of mTORC1. AKT phosphorylation of PRAS40 promotes its dissociation from mTORC1 for full activation. ERK and RSK, both part of the Ras-MAPK signaling pathway, can also inhibit TSC2 to activate mTORC1 or activate mTORC1 directly through phosphorylation of PRAS40. High ATP levels in the cell inhibit AMPK, an activator of TSC2, thereby increasing the activities of RHEB and mTORC1. Intra-lysosomal arginine and cytoplasmic leucine stimulate Rag-dependent localization of mTORC1 to the lysosome where RHEB can activate mTORC1. Cytoplasmic glutamine triggers lysosomal localization of mTORC1 through a Rag-independent mechanism. Downstream targets of mTORC1 include S6K1 and 4EBP1, while downstream targets of mTORC2 include AKT, PKC, and SGK. S6K1 inhibits PI3K, completing a negative feedback loop on AKT signaling.
